chondroitin sulfate degradation (metazoa)

Organisms with evidence: Homo sapiens
Source: MetaCyc

Reaction steps:
1. chondroitin sulfate + H2O => chondroitin sulfate disaccharide (EC 3.2.1.35; RXN-11620)
   enzyme: chondroitin sulfate hydrolase [Homo sapiens], encoded by HYAL1 (Q12794); located in lysosome
   enzyme: chondroitin sulfate hydrolase [Homo sapiens], encoded by SPAM1 (P38567), HYAL4 (Q2M3T9)

Genes (3): HYAL1, SPAM1, HYAL4

Identifier: PWY-6573
Pathway class: Glycan Degradation; Glycosaminoglycan Degradation
Expected taxonomic range: Metazoa
References: PMID 9260563, 17408700, 570972, 354500

Summary:
Chondroitin sulfate is a sulfated glycosaminoglycan composed of alternating units of N-acetyl-β-D-galactosamine(β1,3) β-D-glucuronate linked to each other by a β(1,4) linkage. It is usually found attached to proteins as part of a proteoglycan.Chondroitin sulfate is a major component of connective tissue matrix (such as skin and cartilage), but is also found on cell surface and basement membranes and in intracellular granules of certain cells. Functions in matrix locations are mainly structural, while functions in membranes are mainly as receptors.

Degradation of chondroitin sulfate within the animal is part of many processes. For example, such degradation increases the permeability of connective tissues and decreases the viscosity of body fluids. Although some of the enzymes involved are circulated in the plasma, the general process of chondroitin sulfate degradation generally takes place in the lysosome. Chondroitin degradation promoted by bacterial of other enzymes is also involved in bacterial pathogenesis and the spread of toxins and venoms. The process starts with hydrolysis of the large chondroitin sulfate polymer to small segments, which is catalyzed by a family of enzymes known as hyaluronidases. One of these enzymes, encoded by the HYAL4, is a dedicated chondroitinase. Others, encoded by HYAL1 and SPAM1, have higher affinity towards hyaluronan, but also degrade chondroitin sulfate at a lower rate.

Depending on the enzyme, the large chondroitin sulfate polymers are degraded into smaller oligosaccharides, often hexa- and tetrasaccharides, and eventually into disaccharides. Since the sugars in the chondroitin sulfate molecule are sulfated, dedicated enzymes, such as the arylsulfatase B and N-acetylgalactosamine-6-sulfatase remove the sulfate groups, resulting in regular disaccharide molecules that can be degraded further into basic building blocks.
